MNXR207167: reaction in the MetaNetX namespace

Reaction: NADH = NADH-redox-potential + NAD(+)
Not balanced or not checked.
Compounds:
- NADH (MNXM10; chebi:57945), C21H27N7O14P2, charge -2, SMILES NC(=O)C1=CN([C@@H]2O[C@H](COP(=O)([O-])OP(=O)([O-])OC[C@H]3O[C@@H](N4C=NC5=C4N=CN=C5N)[C@H](O)[C@@H]3O)[C@@H](O)[C@H]2O)C=CC1
- NADH-redox-potential (MNXM1581368; vmhM:HC02112)
- NAD(+) (MNXM8; chebi:57540), C21H26N7O14P2, charge -1, SMILES NC(=O)C1=CC=C[N+]([C@@H]2O[C@H](COP(=O)([O-])OP(=O)([O-])OC[C@H]3O[C@@H](N4C=NC5=C4N=CN=C5N)[C@H](O)[C@@H]3O)[C@@H](O)[C@H]2O)=C1

The same reaction in each source database:
- VMH r1321: Nicotinamide adenine dinucleotide - reduced => Nicotinamide adenine dinucleotide + HC02112
- VMH r1322: Nicotinamide adenine dinucleotide - reduced => Nicotinamide adenine dinucleotide + HC02112
- VMH r1323: Nicotinamide adenine dinucleotide - reduced => Nicotinamide adenine dinucleotide + HC02112
- VMH r1324: Nicotinamide adenine dinucleotide - reduced => Nicotinamide adenine dinucleotide + HC02112
